1,6-anhydro-N-acetylmuramate degradation in Escherichia coli O9:H4 (strain HS)

Class: Amino-sugar metabolism

Member: Anhydro-N-acetylmuramic acid kinase, gene anmK (EcHS_A1716), UniProt A8A0I3, EC 2.7.1.170
  1,6-anhydro-N-acetyl-beta-muramate + ATP + H2O = N-acetyl-D-muramate 6-phosphate + ADP + H(+) [RHEA:24952]
  Evidence for the pathway: by sequence model
Member: N-acetylmuramic acid 6-phosphate etherase, gene murQ (EcHS_A2564), UniProt A8A2S5, EC 4.2.1.126
  N-acetyl-D-muramate 6-phosphate + H2O = N-acetyl-D-glucosamine 6-phosphate + (R)-lactate [RHEA:26410]
  Evidence for the pathway: by sequence model
